beta-lactamase (Class D) (EC 3.5.2.6): catalytic mechanism

Class D beta lactamases are able to break down oxacillin and cloxacillin thus playing a vital role in antibiotic resistance in bacteria as they can prevent these compounds from inhibiting the DD peptidases involved in bacterial cell wall synthesis. As part of the family of serine beta lactamases, which also includes classes A B and C of the beta lactamases, they share significant homology with the DD peptidases, indicating that they diverged from a common ancestor. However, they are able to hydrolyse the acyl enzyme intermediate that forms through initial nucleophilic attack on the beta-lactam ring much more quickly, thus do not become inhibited by the beta lactams in the same way.
Reference protein: Beta-lactamase OXA-1, OXA-1 (P13661) of Escherichia coli
Reaction: beta-lactam (CHEBI:35627) + water (CHEBI:15377) => substituted beta-amino acids (CHEBI:33705)

Catalytic residues:
- Ala218 (Ala215 in PDB 1m6k chain A, CATH 3.40.710.10), main-N: electrostatic stabiliser, hydrogen bond donor
- Trp163 (Trp160 in PDB 1m6k chain A, CATH 3.40.710.10): electrostatic stabiliser, hydrogen bond donor
- Ser71 (Ser67 in PDB 1m6k chain A, CATH 3.40.710.10), main-N: electrostatic stabiliser, hydrogen bond acceptor, hydrogen bond donor
- Ser118 (Ser115 in PDB 1m6k chain A, CATH 3.40.710.10): hydrogen bond acceptor, hydrogen bond donor, proton acceptor, proton donor, proton relay
- Ser123 (Ser120 in PDB 1m6k chain A, CATH 3.40.710.10): electrostatic stabiliser, hydrogen bond donor
- Ser71 (Ser67 in PDB 1m6k chain A, CATH 3.40.710.10): covalently attached, nucleofuge, nucleophile, proton acceptor, proton donor
- Lys74 (Lys70 in PDB 1m6k chain A, CATH 3.40.710.10), ptm, Kcx: proton acceptor, proton donor, proton relay

Mechanism proposal 1 (rating 3 of 3): Ser 67, having been deprotonated by carboxylated Lys 70, is able to act as a nucleophile to attack the strained peptide bond in the beta lactam ring and form a tetrahedral intermediate, stabilised by the backbone amide of Ser 67. The collapse of this intermediate, facilitated by protonation of the leaving group by the epsilon NH of the carboxylated Lys 70, results in an acyl enzyme intermediate. This can be hydrolysed because a water molecule, activated by deprotonation by Lys 70, can attack the intermediate, resulting in the formation of a carboxylic acid and the regeneration of the catalytically active Ser 67 residue.
Step 1. Carbamylated lysine (Kcx70) deprotonates the alcohol of Ser67, which initiates a nucleophilic addition to the carbonyl group of the betalactam ring.
Step 2. The tetrahedral intermediate collapses, cleaving the C-N bond, which deprotonates Ser115, which in turn deprotonates the secondary amine of Kcx70, which deprotonates the carboxyl group of Kcx70.
Step 3. Kcx70 deprotonates water, which attacks the carbonyl carbon of the covalently attached intermediate in a nucleophilic addition.
Step 4. The tetrahedral intermediate collapses, eliminating Ser67, which reprotonates from Kcx70, producing the product.
Chemical components: bimolecular nucleophilic addition, enzyme-substrate complex formation, intermediate terminated, overall product formed, native state of enzyme regenerated, proton relay, enzyme-substrate complex cleavage, unimolecular elimination by the conjugate base, intermediate collapse, decyclisation, overall reactant used, intermediate formation, proton transfer
References: Insights into Class D β-Lactamases Are Revealed by the Crystal Structure of the OXA10 Enzyme from Pseudomonas aeruginosa (PMID:11188693); Comparison of -lactamases of classes A and D: 1.5-A crystallographic structure of the class D OXA-1 oxacillinase (PMID:12493831); Class D β-lactamases: a reappraisal after five decades. (PMID:23902256)
